IRS1: pathway-derived functional interactions
Reactome functional interaction network. Organism: Homo sapiens.

IRS1 acts on [activation, catalysis] HRAS.
IRS1 acts on [activation, same complex, shared input] CRK, GRB2, PIK3CA, PIK3R1.
IRS1 acts on [activation] BCAR1, CAV1, CBL, CRKL, IRS2, MAPK1, PRKCD, PRKD1, PXN, SH2B2, SORBS1.
IRS1 acts on [catalysis] KRAS, NRAS.
IRS1 acts on and is acted on by [activation, catalysis] MAPK3.
IRS1 acts on and is acted on by [activation] RPS6KB1.
IRS1 acts on and is inhibited (-) by [activation, inhibition, same complex, shared input] PTPN11.
IRS1 acts on and is inhibited (-) by [activation, inhibition, shared input] INPP5D.
IRS1 is acted on by [activation, catalysis, same complex, shared input] GH1, IL2RB, JAK2.
IRS1 is acted on by [activation, catalysis] GHR.
IRS1 is acted on by [activation, same complex, shared input] IL2, IL2RG.
IRS1 is acted on by [activation, same complex] CSK.
IRS1 is acted on by [activation] FN1, IL1RAP, IL1RL1, IL33, IRAK1, IRAK4, ITGAV, ITGB3, MLST8, MTOR, MYD88, RPTOR, TRAF6.
IRS1 is acted on by [catalysis, same complex, same reaction, shared input] IGF1R.
IRS1 is acted on by [catalysis, same complex, shared input] IL2RA, IL4R.
IRS1 is acted on by [catalysis] CXCL8, CXCR1, CXCR2, GH2, IGF2R, IL10RA, IL11RA, IL12RB1, IL12RB2, IL13RA1, IL13RA2, IL15, IL20RA, IL21, IL23A, IL3RA, IL5RA, IL6ST, INSRR.
IRS1 is acted on by [expression control] FOXA1.
IRS1 is functionally linked, without direction, to [activation, inhibition, same complex, shared input] INS.
IRS1 is functionally linked, without direction, to [same complex, same reaction, shared input] IGF1.
IRS1 is functionally linked, without direction, to [same complex, shared input] ALK, ALKAL1, ALKAL2, ELE1-RET, GDNF, GFRA1, IGF2, IL4, IL7, IL7R, JAK1, JAK3, LCK, LEP, LEPR, LTK, NCK2, NGF, NPM1, NTRK1, PIK3CB, PIK3R2, PTPN1, RET, SH2B1, SOS1.
IRS1 is functionally linked, without direction, to [same complex] RACK1.
IRS1 is functionally linked, without direction, to [same reaction] NTF3, NTRK3, SOCS1.
IRS1 is functionally linked, without direction, to [shared input] IGF-I.
IRS1 is inhibited by (-) [inhibition, same complex, shared input] INSR, SHC1.
IRS1 is inhibited by (-) [inhibition] GRB10, SOCS3.